2',4'-dichlorobenzamil amiloride
Homo sapiens, Comparative Toxicogenomics Database, MeSH C064515

Interactions in context:
- 2',4'-dichlorobenzamil amiloride inhibits the reaction [kallidin, des-Arg(10)- results in increased expression of CCN2 mRNA] (PMID 15703175)
- 2',4'-dichlorobenzamil amiloride inhibits the reaction [TGFB1 protein results in increased expression of CCN2 mRNA] (PMID 15703175)
